# Regulation of dynein-mediated retrograde transport
KEGG network element N01847, Homo sapiens
Type: Reference

[Definition]
(CDK5+CDK5R1) -> NDEL1,(NDE1+NDEL1+LIS1+YWHAE) == Dynein == TUBA1

[Steps]
Step 1: (CDK5+CDK5R1) activates NDEL1,(NDE1+NDEL1+LIS1+YWHAE) (NDEL1, (NDE1+NDEL1+PAFAH1B1+YWHAE)).
Step 2: NDEL1,(NDE1+NDEL1+LIS1+YWHAE) forms a complex with Dynein ((DYNC1H1, DYNC2H1)+(DYNC1I1, DYNC1I2)+(DYNC1LI1, DYNC1LI2)+(DYNLL1, DYNLL2)+(DYNLRB1, DYNLRB2)+(DYNLT1, DYNLT3)).
Step 3: Dynein forms a complex with TUBA1 (TUBA1A, TUBA1B, TUBA1C).

[Genes]
- CDK5; cyclin dependent kinase 5 (GeneID 1020)
- CDK5R1; cyclin dependent kinase 5 regulatory subunit 1 (GeneID 8851)
- NDEL1; nudE neurodevelopment protein 1 like 1 (GeneID 81565)
- NDE1; nudE neurodevelopment protein 1 (GeneID 54820)
- PAFAH1B1; platelet activating factor acetylhydrolase 1b regulatory subunit 1 (GeneID 5048)
- YWHAE; tyrosine 3-monooxygenase/tryptophan 5-monooxygenase activation protein epsilon (GeneID 7531)
- DYNC1H1; dynein cytoplasmic 1 heavy chain 1 (GeneID 1778)
- DYNC2H1; dynein cytoplasmic 2 heavy chain 1 (GeneID 79659)
- DYNC1I1; dynein cytoplasmic 1 intermediate chain 1 (GeneID 1780)
- DYNC1I2; dynein cytoplasmic 1 intermediate chain 2 (GeneID 1781)
- DYNC1LI1; dynein cytoplasmic 1 light intermediate chain 1 (GeneID 51143)
- DYNC1LI2; dynein cytoplasmic 1 light intermediate chain 2 (GeneID 1783)
- DYNLL1; dynein light chain LC8-type 1 (GeneID 8655)
- DYNLL2; dynein light chain LC8-type 2 (GeneID 140735)
- DYNLRB1; dynein light chain roadblock-type 1 (GeneID 83658)
- DYNLRB2; dynein light chain roadblock-type 2 (GeneID 83657)
- DYNLT1; dynein light chain Tctex-type 1 (GeneID 6993)
- DYNLT3; dynein light chain Tctex-type 3 (GeneID 6990)
- TUBA1A; tubulin alpha 1a (GeneID 7846)
- TUBA1B; tubulin alpha 1b (GeneID 10376)
- TUBA1C; tubulin alpha 1c (GeneID 84790)

[Network maps]
- Cytoskeleton in neurons (nt06541)

[References]
- Olenick MA and Holzbaur ELF. Dynein activators and adaptors at a glance. J Cell Sci 132:132/6/jcs227132 (2019) doi:10.1242/jcs.227132
- Niethammer M et al. NUDEL is a novel Cdk5 substrate that associates with LIS1 and cytoplasmic dynein. Neuron 28:697-711 (2000) doi:10.1016/s0896-6273(00)00147-1
